tRNA modification GTPase MnmE (gene MNME, UniProt Q2GIJ8, HMDBP13534)

Organism: Anaplasma phagocytophilum str. HZ
EC: 3.6.-.-
Specific function: Exhibits a very high intrinsic GTPase hydrolysis rate. Involved in the addition of a carboxymethylaminomethyl (cmnm) group at the wobble position (U34) of certain tRNAs, forming tRNA-cmnm(5)s(2)U34.
Domains: MMR_HSR1 (PF01926), TrmE_N (PF10396), MnmE_helical (PF12631)

Associated metabolites:
Formyltetrahydrofolate

Gene Ontology:
Biological process: tRNA modification
Cellular component: cytoplasm
Molecular function: metal ion binding; GTPase activity; GTP binding

References:
PMID 16482227